Lipooligosaccharide biosynthesis in Neisseria meningitidis serogroup B (strain ATCC BAA-335 / MC58)

Class: Bacterial outer membrane biogenesis

Member: Lacto-N-neotetraose biosynthesis glycosyltransferase LgtB, gene lgtB (NMB1928), UniProt Q51116, EC 2.-.-.-
  Function: Adds the second galactose to the lacto-N-tetraose chain in lipooligosaccharide (LOS).
Member: Lacto-N-neotetraose biosynthesis glycosyltransferase LgtE, gene lgtE (NMB1926), UniProt Q51117, EC 2.-.-.-
  Function: Adds the first galactose to the lacto-N-tetraose chain in lipooligosaccharide (LOS).
Member: N-acetyllactosaminide alpha-2,3-sialyltransferase, gene lst (NMB0922), UniProt P72097, EC 2.4.3.6
  a beta-D-galactosyl-(1->4)-N-acetyl-beta-D-glucosaminyl derivative + CMP-N-acetyl-beta-neuraminate = an N-acetyl-alpha-neuraminyl-(2->3)-beta-D-galactosyl-(1->4)-N-acetyl-beta-D-glucosaminyl derivative + CMP + H(+) [RHEA:52316] PMID:8910446
  Location: Cell outer membrane; Peripheral membrane protein; Extracellular side
  Function: Catalyzes the transfer of sialic acid from the substrate CMP-N-acetylneuraminate to the terminal galactose residue of the lacto-N-neotetraose branch of surface lipooligosaccharide (LOS), forming an alpha-2,3-sialyl linkage. Thus, functions in the sialylation of LOS, which plays a role in the evasion of the host immune response by protecting N.meningitidis from complement-mediated serum killing and from phagocytic killing by neutrophils. In vitro, can use a number of different synthetic acceptors with lactose or galactose as the saccharide portion, but shows a strong preference for the N-acetyllactosamine containing acceptor.
  Evidence for the pathway: curator inference (PMID:8910446)
